A glycan

## Properties
* Mass: 342.3
* Composition: (Gal)1 (Glc)1

Name of this glycan: (Gal)1 (Glc)1
KEGG glycan G00823
